SynGO synapse annotation of Vamp1
Organism: Mus musculus
Type: Gene Ontology causal activity model
Rationale: Authors characterized synaptobrevin 1 (syb1, VAMP1) as a v-SNARE in SV exocytosis by a molecular rescue approach and found that this paralog of syb2 is expressed in a subset of hippocampal neurons in their syb2 KO culture (Fig 1). They could correlate the size of the RRP of individual neurons to their syb1 expression levels and showed that knocking down syb1 dramatically decreases the RRP of mass-cultured syb2 KO neurons (Fig 2). Concluding that Synaptobrevin 1 mediates vesicle priming and evoked release in a subpopulation of hippocampal neurons. Experiment: They grew murine hippocampal neurons from syb2 KO (Schoch et al. 2001) and WT littermates on glial microislands and performed whole cell patch-clamp experiments on autaptic neurons.. Experimental description: Male and female mouse embryos [18.5 days old (E18.5)] were delivered by cesarean section.
Gene products: Vamp1

Annotated activities:
1. activity of Vamp1 [RNAi, cell-based assay, confocal microscopy, immunodetection assay, knockout, over expression analysis, patch-clamp recording: PMID 24944211]
   part of: synaptic vesicle priming (occurs in glutamatergic synapse (part of hippocampal formation)) [PMID 24944211]